# NikR regulon

Organism: Loktanella vestfoldensis SKA53
Source: RegPrecise 3
Regulator type: Transcription factor
Regulation mode: repressor
Size: 5 genes in 1 operons
Method: comparative genomics reconstruction; positions are relative to the first gene's start codon

Regulated operons:
- SKA53_15386-nikL-nikM-nikQ-nikO. Site: GTATGAA-(14)-TTCATAC at -42 (score 7.4). Genes: SKA53_15386: Sll0381 protein; nikL (SKA53_15381): Additional component NikL of nickel ECF transporter; nikM (SKA53_15376): Substrate-specific component NikM of nickel ECF transporter; nikQ (SKA53_15371): Transmembrane component NikQ of energizing module of nickel ECF transporter; nikO (SKA53_15366): ATPase component NikO of energizing module of nickel ECF transporter.

Biological process: Nickel homeostasis
Effector: Nickel ion, (Ni2+)
Regulator family: NikR
Regulator locus tag: SKA53_06777
Regulog: NikR - Rhodobacterales
